MNXR186504: reaction in the MetaNetX namespace

Reaction: 2-methyl-3-[(2E)-5-carboxy-3-methylpent-2-enyl]-1,4-naphthoquinone = omega-carboxymenaquinone-4
Not balanced or not checked.
Compounds:
- 2-methyl-3-[(2E)-5-carboxy-3-methylpent-2-enyl]-1,4-naphthoquinone (MNXM735310; chebi:89489), C18H18O4, charge 0, SMILES CC1=C(C/C=C(\C)CCC(=O)O)C(=O)C2=CC=CC=C2C1=O
- omega-carboxymenaquinone-4 (MNXM819050; metacycM:CPD-21313), C31H37O4, charge -1, SMILES CC1=C(C/C=C(\C)CC/C=C(\C)CC/C=C(\C)CC/C=C(\C)C(=O)[O-])C(=O)C2=C(C=CC=C2)C1=O

The same reaction in each source database:
- MetaCyc RXN-19680: omega-carboxymenaquinone-4 => D-glucuronosyl-(4E)-4-methyl-6-(3-methyl-1,4-dioxonaphthalen-2-yl)hex-4-enoate
- ModelSEED rxn45788: omega-carboxymenaquinone-4 = D-glucuronosyl-(4E)-4-methyl-6-(3-methyl-1,4-dioxonaphthalen-2-yl)hex-4-enoate
